Urinary bladder
Organism: Homo sapiens
Source: UniProt tissue, tissue

Members (13):
- ALKBH2, ALKBH3, CA14, CACNA1C, CCDC69, FOLH1, HOPX, HPSE2, KAAG1, LMOD1, MYH14, POU5F1B, RFK